EC 1.14.19.44: acyl-CoA (8-3)-desaturase (BRENDA)
Synonyms: acyl-CoA 5-desaturase, acyl-CoA 5-desaturase (methylene-interrupted), D5D, DELTA 5-desaturase, delta-5 desaturase, DELTA5-desaturase, FADDELTA5, FADS1
MetaCyc pathways: arachidonate biosynthesis III (6-desaturase, mammals); arachidonate biosynthesis V (8-detaturase, mammals); docosahexaenoate biosynthesis IV (4-desaturase, mammals); icosapentaenoate biosynthesis II (6-desaturase, mammals); icosapentaenoate biosynthesis III (8-desaturase, mammals)
BRENDA pathways: arachidonate biosynthesis

Protein:
- Leishmania major, Leishmania major Friedlin, Ostreococcus sp. 'lucimarinus', Ostreococcus tauri, Paramecium tetraurelia, Homo sapiens, Rattus norvegicus, Papio anubis [Tripodi 2006, Tavares 2011, Cho 1999, Park 2012, Freemantle 2012]
- Han Chinese; Homo sapiens [Zhu 2013]
- D5KSD5; Mortierella alpina, Mortierella alpina CBS 608.70 [Tavares 2011]
- LMJF_07_1090 (Q4QIH7); Leishmania major [Tavares 2011]

Natural substrates and products:
- (8Z,11Z,14Z)-icosa-8,11,14-trienoyl-CoA + ferrocytochrome b5 + O2 + H+ -> arachidonoyl-CoA + ferricytochrome b5 + H2O; Leishmania major, Leishmania major Friedlin, Homo sapiens, Rattus norvegicus, Papio anubis [Tripodi 2006, Cho 1999, Park 2012, Zhu 2013]
- (8Z,11Z,14Z,17Z)-icosa-8,11,14,17-tetraenoyl-CoA + ferrocytochrome b5 + O2 + H+ -> (5Z,8Z,11Z,14Z,17Z)-icosa-5,8,11,14,17-pentaenoyl-CoA + ferricytochrome b5 + H2O; Leishmania major, Leishmania major Friedlin, Homo sapiens, Rattus norvegicus, Papio anubis [Tripodi 2006, Cho 1999, Park 2012, Zhu 2013]

Substrates and products:
- the enzyme does not accept phospholipid-bound substrates; Leishmania major [Tavares 2011]
- the enzyme is promiscuous toward the acyl carrier substrate but prefers phospholipid-bound substrates; Ostreococcus tauri, Ostreococcus sp. 'lucimarinus', Mortierella alpina, Mortierella alpina CBS 608.70 [Tavares 2011]
- the enzyme promiscuous toward the acyl carrier substrate but prefers phospholipid-bound substrates; Paramecium tetraurelia [Tavares 2011]
- alpha-linolenoyl-CoA + ferrocytochrome b5 + O2 + H+ -> eicosapentaenoyl-CoA + ferricytochrome b5 + H2O; Homo sapiens [Freemantle 2012]
- dihomo-gamma linolenoyl-CoA + ferrocytochrome b5 + O2 + H+ -> arachidonoyl-CoA + ferricytochrome b5 + H2O; Homo sapiens [Freemantle 2012]
- dihomo-gamma-linolenic acid + ferrocytochrome b5 + O2 + H+ -> arachidonic acid + ferricytochrome b5 + H2O; Papio anubis [Park 2012]
- dihomo-gamma-linolenoyl-CoA + ferrocytochrome b5 + O2 + H+ -> arachidonoyl-CoA + ferricytochrome b5 + H2O; Paramecium tetraurelia, Ostreococcus tauri, Ostreococcus sp. 'lucimarinus', Leishmania major, Mortierella alpina, Mortierella alpina CBS 608.70, Homo sapiens [Tavares 2011, Park 2012]
- dihomo-gamma-linolenoyl-phospholipid + ferrocytochrome b5 + O2 + H+ -> arachidonic acid-phospholipid + ferricytochrome b5 + H2O; Paramecium tetraurelia, Ostreococcus tauri, Ostreococcus sp. 'lucimarinus', Mortierella alpina, Mortierella alpina CBS 608.70 [Tavares 2011]
- docosapentaenoyl-CoA + ferrocytochrome b5 + O2 + H+ -> docosahexanoyl-CoA + ferricytochrome b5 + H2O; Homo sapiens [Freemantle 2012]
- eicosatetraenoic acid + ferrocytochrome b5 + O2 + H+ -> eicosapentaenoic acid + ferricytochrome b5 + H2O; Papio anubis [Park 2012]
- eicosatetraenoyl-CoA + ferrocytochrome b5 + O2 + H+ -> eicosapentaenoyl-CoA + ferricytochrome b5 + H2O; Paramecium tetraurelia, Ostreococcus tauri, Ostreococcus sp. 'lucimarinus', Leishmania major, Mortierella alpina, Mortierella alpina CBS 608.70, Homo sapiens [Tavares 2011, Park 2012]
- eicosatetraenoyl-phospholipid + ferrocytochrome b5 + O2 + H+ -> eicosapentaenoyl-phospholipid + ferricytochrome b5 + H2O; Paramecium tetraurelia, Ostreococcus tauri, Ostreococcus sp. 'lucimarinus', Mortierella alpina, Mortierella alpina CBS 608.70 [Tavares 2011]

Cofactors:
- cytochrome b5; Leishmania major, Paramecium tetraurelia, Ostreococcus tauri, Ostreococcus sp. 'lucimarinus', Mortierella alpina, Homo sapiens, Rattus norvegicus, Papio anubis [Tripodi 2006, Tavares 2011, Cho 1999, Park 2012, Zhu 2013, Freemantle 2012]

Function:
- metabolism (isoform FADS1 alternative transcript 1 enhances desaturation of isoform FADS2 , leading to increased production of eicosanoid precursors); Homo sapiens, Papio anubis [Park 2012]
- physiological function (FADS1 is associated with circulating polyunsaturated fatty acid and lipid levels); Homo sapiens [Zhu 2013]

Expression:
- down-regulated (when rats are fed a diet containing 10% safflower oil or menhaden fish oil, the level of hepatic mRNA for DELTA-5 desaturase is 25% of that found in the liver of rats fed a fat-free diet or a diet containing triolein); Rattus norvegicus [Cho 1999]

Localisation:
- endoplasmic reticulum; Homo sapiens, Papio anubis [Park 2012]
- membrane; Homo sapiens, Rattus norvegicus [Cho 1999]
- mitochondrion; Homo sapiens, Papio anubis [Park 2012]

Source tissue:
- blood; Homo sapiens [Zhu 2013]
- brain; Papio anubis, Homo sapiens [Park 2012, Freemantle 2012]
- brain (most abundant in the brain); Homo sapiens [Cho 1999]
- heart (most abundant in the heart); Homo sapiens [Cho 1999]
- Hep-G2 cell; Homo sapiens [Park 2012]
- kidney; Homo sapiens [Cho 1999]
- liver; Papio anubis [Park 2012]
- liver (most abundant in the liver); Homo sapiens [Cho 1999]
- lung; Homo sapiens [Cho 1999]
- MCF-7 cell; Homo sapiens [Park 2012]
- neuronal cell; Homo sapiens [Park 2012]
- pancreas; Homo sapiens [Cho 1999]
- placenta; Homo sapiens [Cho 1999]
- SK-N-SH cell; Homo sapiens [Park 2012]
- skeletal muscle; Homo sapiens [Cho 1999]
- thymus; Papio anubis [Park 2012]

Subunits:
- x * 54000, SDS-PAGE; Homo sapiens, Papio anubis [Park 2012]

Molecular weight:
- 54000 Da (x * 54000, SDS-PAGE); Homo sapiens, Papio anubis [Park 2012]

Cloning:
- expressed in Chinese hamster ovary cells; Homo sapiens, Rattus norvegicus [Cho 1999]
- expressed in Saccharomyces cerevisiae strain CEN.PK 113-5D; Paramecium tetraurelia, Ostreococcus tauri, Ostreococcus sp. 'lucimarinus', Leishmania major, Mortierella alpina [Tavares 2011]
- expressed in Saccharomyces cerevisiae strain HH3; Leishmania major [Tripodi 2006]

Names used:
- acyl-CoA 5-desaturase; Homo sapiens, Papio anubis [Park 2012, Freemantle 2012]
- D5D; Paramecium tetraurelia, Ostreococcus tauri, Ostreococcus sp. 'lucimarinus', Leishmania major, Mortierella alpina, Homo sapiens, Rattus norvegicus [Tavares 2011, Cho 1999, Zhu 2013]
- DELTA 5-desaturase; Leishmania major [Tripodi 2006]
- delta-5 desaturase; Homo sapiens, Rattus norvegicus [Cho 1999, Zhu 2013]
- DELTA5-desaturase; Paramecium tetraurelia, Ostreococcus tauri, Ostreococcus sp. 'lucimarinus', Leishmania major, Mortierella alpina [Tavares 2011]
- FADDELTA5; Leishmania major [Tripodi 2006]
- FADS1; Homo sapiens, Rattus norvegicus, Papio anubis [Cho 1999, Park 2012, Zhu 2013, Freemantle 2012]

References:
[Tripodi 2006] Tripodi, K.E.; Buttigliero, L.V.; Altabe, S.G.; Uttaro, A.D. Functional characterization of front-end desaturases from trypanosomatids depicts the first polyunsaturated fatty acid biosynthetic pathway from a parasitic protozoan (2006), FEBS J., 273, 271-280.
[Tavares 2011] Tavares, S.; Grotkjaer, T.; Obsen, T.; Haslam, R.; Napier, J.; Gunnarsson, N. Metabolic engineering of Saccharomyces cerevisiae for production of eicosapentaenoic acid, using a novel DELTA5-desaturase from Paramecium tetraurelia (2011), Appl. Environ. Microbiol., 77, 1854-1861.
[Cho 1999] Cho, H.; Nakamura, M.; Clarke, S. Cloning, expression, and fatty acid regulation of the human DELTA-5 desaturase (1999), J. Biol. Chem., 274, 37335-37339.
[Park 2012] Park, W.J.; Kothapalli, K.S.; Reardon, H.T.; Lawrence, P.; Qian, S.B.; Brenna, J.T. A novel FADS1 isoform potentiates FADS2-mediated production of eicosanoid precursor fatty acids (2012), J. Lipid Res., 53, 1502-1512.
[Zhu 2013] Zhu, J.; Sun, Q.; Zong, G.; Si, Y.; Liu, C.; Qi, Q.; Ye, X.; Sun, L.; Sheng, H.; Li, H.; Lin, X. Interaction between a common variant in FADS1 and erythrocyte polyunsaturated fatty acids on lipid profile in Chinese Hans (2013), J. Lipid Res., 54, 1477-1483.
[Freemantle 2012] Freemantle, E.; Lalovic, A.; Mechawar, N.; Turecki, G. Age and haplotype variations within FADS1 interact and associate with alterations in fatty acid composition in human male cortical brain tissue (2012), PLoS ONE, 7, e42696.